Organism: Mus musculus
Source: TRRUST v2
Content: regulatory links found by sentence-based text mining and checked by hand

Targets, direction not stated (1):
- Myog (myogenin): PMID 21543328

Transcription factor: Tshz3 (teashirt zinc finger family member 3)
